(R)-pantothenate biosynthesis in Bacillus anthracis (strain A0248)

Class: Cofactor biosynthesis

Sub-pathway: (R)-pantoate from 3-methyl-2-oxobutanoate
Step 1 of 2: 3-methyl-2-oxobutanoate hydroxymethyltransferase, gene panB (BAA_1629), UniProt C3P5Q9, EC 2.1.2.11
  (6R)-5,10-methylene-5,6,7,8-tetrahydrofolate + 3-methyl-2-oxobutanoate + H2O = 2-dehydropantoate + (6S)-5,6,7,8-tetrahydrofolate [RHEA:11824]
  Cofactors: Mg(2+)
  Location: Cytoplasm
  Evidence for the pathway: by sequence model

Sub-pathway: beta-alanine from L-aspartate
Step 1 of 1: Aspartate 1-decarboxylase, gene panD (BAA_1631), UniProt C3P5R1, EC 4.1.1.11
  L-aspartate + H(+) = beta-alanine + CO2 [RHEA:19497]
  Cofactors: pyruvate
  Location: Cytoplasm
  Evidence for the pathway: by sequence model

Sub-pathway: (R)-pantothenate from (R)-pantoate and beta-alanine
Step 1 of 1: Pantothenate synthetase, gene panC (BAA_1630), UniProt C3P5R0, EC 6.3.2.1
  (R)-pantoate + beta-alanine + ATP = (R)-pantothenate + AMP + diphosphate + H(+) [RHEA:10912]
  Location: Cytoplasm
  Evidence for the pathway: by sequence model
